Reaction catalysed:
- 1-(5-phospho-beta-D-ribosyl)-5'-AMP + H2O = 1-(5-phospho-beta-D-ribosyl)-5-[(5-phospho-beta-D-ribosylamino)methylideneamino]imidazole-4-carboxamide
Rhea reactions: 1-(5-phospho-beta-D-ribosyl)-5'-AMP + H2O = 1-(5-phospho-beta-D-ribosyl)-5-[(5-phospho-beta-D-ribosylamino)methylideneamino]imidazole-4-carboxamide (RHEA:20049)
Cofactors recorded on its proteins: Zn(2+) (298), Mg(2+) (292)
Pathways recorded on its proteins:
- Amino-acid biosynthesis; L-histidine biosynthesis; L-histidine from 5-phospho-alpha-D-ribose 1-diphosphate (430)

Swiss-Prot proteins (359 in 358 organisms):
- Acidiphilium cryptum (strain JF-5): hisI (A5G0S8)
- Acidothermus cellulolyticus (strain ATCC 43068 / DSM 8971 / 11B): hisI (A0LTT2)
- Acidovorax ebreus (strain TPSY) (Diaphorobacter sp. (strain TPSY)): hisI (B9MDW4)
- Acidovorax sp. (strain JS42): hisI (A1W445)
- Agrobacterium fabrum (strain C58 / ATCC 33970) (Agrobacterium tumefaciens (strain C58)): hisI (Q8UEK7)
- Albidiferax ferrireducens (strain ATCC BAA-621 / DSM 15236 / T118) (Rhodoferax ferrireducens): hisI (Q21U90)
- Alcanivorax borkumensis (strain ATCC 700651 / DSM 11573 / NCIMB 13689 / SK2): hisI (Q0VML6)
- Alkalilimnicola ehrlichii (strain ATCC BAA-1101 / DSM 17681 / MLHE-1): hisI (Q0A9D7)
- Aquifex aeolicus (strain VF5): hisI (O67780)
- Arabidopsis thaliana (Mouse-ear cress): HISN2 (O82768)
- Archaeoglobus fulgidus (strain ATCC 49558 / DSM 4304 / JCM 9628 / NBRC 100126 / VC-16): hisI (O28329)
- Aromatoleum aromaticum (strain DSM 19018 / LMG 30748 / EbN1) (Azoarcus sp. (strain EbN1)): hisI (Q5P796)
- Arthrobacter sp. (strain FB24): hisI (A0JVK7)
- Azoarcus olearius: hisI (A1KAV3)
- Azotobacter chroococcum mcd 1: hisI (Q43925)
- Azotobacter vinelandii (strain DJ / ATCC BAA-1303): hisI (C1DHS5)
- Bacillus anthracis: hisI (P60540)
- Bacillus anthracis (strain CDC 684 / NRRL 3495): hisI (C3L9P6)
- Bacillus cereus (strain 03BB102): hisI (C1EMQ8)
- Bacillus cereus (strain AH187): hisI (B7HKD5)
- Bacillus cereus (strain AH820): hisI (B7JFZ6)
- Bacillus cereus (strain ATCC 10987 / NRS 248): hisI (P62393)
- Bacillus cereus (strain ATCC 14579 / DSM 31 / CCUG 7414 / JCM 2152 / NBRC 15305 / NCIMB 9373 / NCTC 2599 / NRRL B-3711): hisI (Q81G01)
- Bacillus cereus (strain B4264): hisI (B7HHG6)
- Bacillus cereus (strain G9842): hisI (B7INA4)
- Bacillus cereus (strain Q1): hisI (B9IV01)
- Bacillus cereus (strain ZK / E33L): hisI (Q63DW7)
- Bacillus cytotoxicus (strain DSM 22905 / CIP 110041 / 391-98 / NVH 391-98): hisI (A7GMV1)
- Bacillus subtilis (strain 168): hisI (O34912)
- Bacillus thuringiensis (strain Al Hakam): hisI (A0RBM3)
- Bacillus thuringiensis subsp. konkukian (strain 97-27): hisI (Q6HLE2)
- Bacteroides thetaiotaomicron (strain ATCC 29148 / DSM 2079 / JCM 5827 / CCUG 10774 / NCTC 10582 / VPI-5482 / E50): hisI (Q8A7Z7)
- Bifidobacterium adolescentis (strain ATCC 15703 / DSM 20083 / NCTC 11814 / E194a): hisI (A1A1I6)
- Bifidobacterium longum (strain DJO10A): hisI (B3DRT9)
- Bifidobacterium longum (strain NCC 2705): hisI (Q8G6F6)
- Bifidobacterium longum subsp. infantis (strain ATCC 15697 / DSM 20088 / JCM 1222 / NCTC 11817 / S12): hisI (B7GQS6)
- Blochmanniella floridana: hisI (Q7VQW4)
- Bordetella avium (strain 197N): hisI (Q2KTT0)
- Bordetella bronchiseptica (strain ATCC BAA-588 / NCTC 13252 / RB50) (Alcaligenes bronchisepticus): hisI (Q7WDX8)
- Bordetella parapertussis (strain 12822 / ATCC BAA-587 / NCTC 13253): hisI (Q7W2X8)
- Bordetella pertussis (strain Tohama I / ATCC BAA-589 / NCTC 13251): hisI (Q7VSY5)
- Bordetella petrii (strain ATCC BAA-461 / DSM 12804 / CCUG 43448 / CIP 107267 / Se-1111R): hisI (A9HWB8)
- Bradyrhizobium diazoefficiens (strain JCM 10833 / BCRC 13528 / IAM 13628 / NBRC 14792 / USDA 110): hisI (Q89IW3)
- Bradyrhizobium sp. (strain BTAi1 / ATCC BAA-1182): hisI (A5ELY1)
- Bradyrhizobium sp. (strain ORS 278): hisI (A4YSB5)
- Brucella abortus (strain 2308): hisI (Q2YQ02)
- Brucella abortus (strain S19): hisI (B2S5T1)
- Brucella abortus biovar 1 (strain 9-941): hisI (Q57D60)
- Brucella anthropi (strain ATCC 49188 / DSM 6882 / CCUG 24695 / JCM 21032 / LMG 3331 / NBRC 15819 / NCTC 12168 / Alc 37) (Ochrobactrum anthropi): hisI (A6X0X1)
- Brucella canis (strain ATCC 23365 / NCTC 10854 / RM-666): hisI (A9M587)
- Brucella melitensis biotype 1 (strain ATCC 23456 / CCUG 17765 / NCTC 10094 / 16M): hisI (Q8YH95)
- Brucella melitensis biotype 2 (strain ATCC 23457): hisI (C0RJ48)
- Brucella suis (strain ATCC 23445 / NCTC 10510): hisI (B0CGM5)
- Brucella suis biovar 1 (strain 1330): hisI (Q8G0L3)
- Buchnera aphidicola subsp. Acyrthosiphon pisum (strain APS) (Acyrthosiphon pisum symbiotic bacterium): hisI (P57207)
- Buchnera aphidicola subsp. Baizongia pistaciae (strain Bp): hisI (Q89AX6)
- Buchnera aphidicola subsp. Schizaphis graminum (strain Sg): hisI (Q9ZHE0)
- Burkholderia ambifaria (strain ATCC BAA-244 / DSM 16087 / CCUG 44356 / LMG 19182 / AMMD) (Burkholderia cepacia (strain AMMD)): hisI (Q0BIW3)
- Burkholderia ambifaria (strain MC40-6): hisI (B1YRW2)
- Burkholderia cenocepacia (strain ATCC BAA-245 / DSM 16553 / LMG 16656 / NCTC 13227 / J2315 / CF5610) (Burkholderia cepacia (strain J2315)): hisI (B4E642)
- Burkholderia cenocepacia (strain HI2424): hisI (A0K3V9)
- Burkholderia lata (strain ATCC 17760 / DSM 23089 / LMG 22485 / NCIMB 9086 / R18194 / 383): hisI (Q39K84)
- Burkholderia mallei (strain ATCC 23344): hisI (Q62GE6)
- Burkholderia mallei (strain NCTC 10229): hisI (A2S755)
- Burkholderia mallei (strain NCTC 10247): hisI (A3MPU3)
- Burkholderia mallei (strain SAVP1): hisI (A1V8H6)
- Burkholderia multivorans (strain ATCC 17616 / 249): hisI (Q845U6)
- Burkholderia orbicola (strain AU 1054): hisI (Q1BS32)
- Burkholderia orbicola (strain MC0-3): hisI (B1JUA6)
- Burkholderia pseudomallei (strain 1106a): hisI (A3P026)
- Burkholderia pseudomallei (strain 1710b): hisI (Q3JN03)
- Burkholderia pseudomallei (strain 668): hisI (A3NE92)
- Burkholderia pseudomallei (strain K96243): hisI (Q63Q93)
- Burkholderia vietnamiensis (strain G4 / LMG 22486) (Burkholderia cepacia (strain R1808)): hisI (A4JAX0)
- Caldanaerobacter subterraneus subsp. tengcongensis (strain DSM 15242 / JCM 11007 / NBRC 100824 / MB4) (Thermoanaerobacter tengcongensis): hisI (Q8R886)
- Campylobacter jejuni subsp. jejuni serotype O:2 (strain ATCC 700819 / NCTC 11168): hisI (Q9PM71)
- Candida albicans (Yeast): HIS4 (O74712)
- Caulobacter sp. (strain K31): hisI (B0T5D0)
- Caulobacter vibrioides (strain ATCC 19089 / CIP 103742 / CB 15) (Caulobacter crescentus): hisI (Q9AAY5)
- Caulobacter vibrioides (strain NA1000 / CB15N) (Caulobacter crescentus): hisI (B8GZS0)
- Cellvibrio japonicus (strain Ueda107) (Pseudomonas fluorescens subsp. cellulosa): hisI (B3PK83)
- Cenarchaeum symbiosum (strain A): hisI (A0RZ79)
- Cereibacter sphaeroides (strain ATCC 17023 / DSM 158 / JCM 6121 / CCUG 31486 / LMG 2827 / NBRC 12203 / NCIMB 8253 / ATH 2.4.1.) (Rhodobacter sphaeroides): hisI (Q53158)
- Cereibacter sphaeroides (strain ATCC 17025 / ATH 2.4.3) (Rhodobacter sphaeroides): hisI (A4WRQ0)
- Cereibacter sphaeroides (strain ATCC 17029 / ATH 2.4.9) (Rhodobacter sphaeroides): hisI (A3PJ78)
- Cereibacter sphaeroides (strain KD131 / KCTC 12085) (Rhodobacter sphaeroides): hisI (B9KRK6)
- Chelativorans sp. (strain BNC1): hisI (Q11JM5)
- Chlorobaculum parvum (strain DSM 263 / NCIMB 8327) (Chlorobium vibrioforme subsp. thiosulfatophilum): hisI (B3QLJ0)
- Chlorobaculum tepidum (strain ATCC 49652 / DSM 12025 / NBRC 103806 / TLS) (Chlorobium tepidum): hisI (Q8KF68)
- Chlorobium chlorochromatii (strain CaD3): hisI (Q3AT43)
- Chlorobium limicola (strain DSM 245 / NBRC 103803 / 6330): hisI (B3EFT2)
- Chlorobium luteolum (strain DSM 273 / BCRC 81028 / 2530) (Pelodictyon luteolum): hisI (Q3B281)
- Chlorobium phaeobacteroides (strain BS1): hisI (B3EM52)
- Chlorobium phaeobacteroides (strain DSM 266 / SMG 266 / 2430): hisI (A1BDQ9)
- Chlorobium phaeovibrioides (strain DSM 265 / 1930) (Prosthecochloris vibrioformis (strain DSM 265)): hisI (A4SG83)
- Chloroherpeton thalassium (strain ATCC 35110 / GB-78): hisI (B3QU88)
- Chromobacterium violaceum (strain ATCC 12472 / DSM 30191 / JCM 1249 / CCUG 213 / NBRC 12614 / NCIMB 9131 / NCTC 9757 / MK): hisI (Q7P0E7)
- Chromohalobacter israelensis (strain ATCC BAA-138 / DSM 3043 / CIP 106854 / NCIMB 13768 / 1H11) (Chromohalobacter salexigens): hisI (Q1QWC3)
- Citrifermentans bemidjiense (strain ATCC BAA-1014 / DSM 16622 / JCM 12645 / Bem) (Geobacter bemidjiensis): hisI (B5EE14)
- Clavibacter michiganensis subsp. michiganensis (strain NCPPB 382): hisI (A5CRW1)
- Clavibacter sepedonicus (Clavibacter michiganensis subsp. sepedonicus): hisI (B0REU6)
- Clostridium acetobutylicum (strain ATCC 824 / DSM 792 / JCM 1419 / IAM 19013 / LMG 5710 / NBRC 13948 / NRRL B-527 / VKM B-1787 / 2291 / W): hisI (Q97KH7)
- Clostridium beijerinckii (strain ATCC 51743 / NCIMB 8052) (Clostridium acetobutylicum): hisI (A6LT23)
- Clostridium botulinum (strain 657 / Type Ba4): hisI (C3KVX7)
- Clostridium botulinum (strain ATCC 19397 / Type A): hisI (A7FU83)
- Clostridium botulinum (strain Alaska E43 / Type E3): hisI (B2UX19)
- Clostridium botulinum (strain Hall / ATCC 3502 / NCTC 13319 / Type A): hisI (A5I247)
- Clostridium botulinum (strain Kyoto / Type A2): hisI (C1FN43)
- Clostridium botulinum (strain Okra / Type B1): hisI (B1ILB1)
- Corynebacterium diphtheriae (strain ATCC 700971 / NCTC 13129 / Biotype gravis): hisI (P60541)
- Corynebacterium efficiens (strain DSM 44549 / YS-314 / AJ 12310 / JCM 11189 / NBRC 100395): hisI (Q8FP00)
- Corynebacterium glutamicum (strain ATCC 13032 / DSM 20300 / JCM 1318 / BCRC 11384 / CCUG 27702 / LMG 3730 / NBRC 12168 / NCIMB 10025 / NRRL B-2784 / 534): hisI (Q8NNT9)
- Corynebacterium glutamicum (strain R): hisI (A4QFF8)
- Corynebacterium jeikeium (strain K411): hisI (Q4JW51)
- Cupriavidus metallidurans (strain ATCC 43123 / DSM 2839 / NBRC 102507 / CH34) (Ralstonia metallidurans): hisI (Q1LIB3)
- Cupriavidus necator (strain ATCC 17699 / DSM 428 / KCTC 22496 / NCIMB 10442 / H16 / Stanier 337) (Ralstonia eutropha): hisI (Q0K694)
- Cupriavidus pinatubonensis (strain JMP 134 / LMG 1197) (Cupriavidus necator (strain JMP 134)): hisI (Q46WL9)
- Cupriavidus taiwanensis (strain DSM 17343 / BCRC 17206 / CCUG 44338 / CIP 107171 / LMG 19424 / R1) (Ralstonia taiwanensis (strain LMG 19424)): hisI (B3R793)
- Cutibacterium acnes (strain DSM 16379 / KPA171202) (Propionibacterium acnes): hisI (Q6A8P2)
- Dechloromonas aromatica (strain RCB): hisI (Q47AM4)
- Deinococcus radiodurans (strain ATCC 13939 / DSM 20539 / JCM 16871 / CCUG 27074 / LMG 4051 / NBRC 15346 / NCIMB 9279 / VKM B-1422 / R1): hisI (Q9RWD6)
- Delftia acidovorans (strain DSM 14801 / SPH-1): hisI (A9BXA2)
- Desulfatibacillum aliphaticivorans: hisI (B8FLE7)
- Desulforapulum autotrophicum (strain ATCC 43914 / DSM 3382 / VKM B-1955 / HRM2) (Desulfobacterium autotrophicum): hisI (C0QLA8)
- Desulfosudis oleivorans (strain DSM 6200 / JCM 39069 / Hxd3) (Desulfococcus oleovorans): hisI (A8ZXG8)
- Desulfotalea psychrophila (strain LSv54 / DSM 12343): hisI (Q6AJV8)
- Dinoroseobacter shibae (strain DSM 16493 / NCIMB 14021 / DFL 12): hisI (A8LK58)
- Erythrobacter litoralis (strain HTCC2594): hisI (Q2NAM2)
- Escherichia coli (strain K12): hisI (P06989)
- Escherichia coli O157:H7: hisI (Q9S5G3)
- Escherichia coli O6:H1 (strain CFT073 / ATCC 700928 / UPEC): hisI (Q8FG47)
- Frankia alni (strain DSM 45986 / CECT 9034 / ACN14a): hisI (Q0RFX5)
- Geobacter metallireducens (strain ATCC 53774 / DSM 7210 / GS-15): hisI (Q39UE8)
- Geobacter sp. (strain M21): hisI (C6E0X3)
- Geobacter sulfurreducens (strain ATCC 51573 / DSM 12127 / PCA): hisI (P60542)
- Geotalea daltonii (strain DSM 22248 / JCM 15807 / FRC-32) (Geobacter daltonii): hisI (B9M8U6)
- Geotalea uraniireducens (strain Rf4) (Geobacter uraniireducens): hisI (A5G6I6)
- Gloeobacter violaceus (strain ATCC 29082 / PCC 7421): hisI (Q7NLB5)
- Gluconobacter oxydans (strain 621H) (Gluconobacter suboxydans): hisI (Q5FPD9)
- Granulibacter bethesdensis (strain ATCC BAA-1260 / CGDNIH1): hisI (Q0BTI5)
- Haemophilus influenzae (strain ATCC 51907 / DSM 11121 / KW20 / Rd): hisI (P44434)
- Halalkalibacterium halodurans (strain ATCC BAA-125 / DSM 18197 / FERM 7344 / JCM 9153 / C-125) (Bacillus halodurans): hisI (Q9K6Z7)
- Haloarcula marismortui (strain ATCC 43049 / DSM 3752 / JCM 8966 / VKM B-1809) (Halobacterium marismortui): hisI (Q5UZH6)
- Halobacterium salinarum (strain ATCC 29341 / DSM 671 / R1): hisI (B0R7I1)
- Halobacterium salinarum (strain ATCC 700922 / JCM 11081 / NRC-1) (Halobacterium halobium): hisI (Q9HN23)
- Haloquadratum walsbyi (strain DSM 16790 / HBSQ001): hisI (Q18DH0)
- Halorhodospira halophila (strain DSM 244 / SL1) (Ectothiorhodospira halophila (strain DSM 244 / SL1)): hisI (A1WXS8)
- Helicobacter hepaticus (strain ATCC 51449 / 3B1): hisI (Q7VJ02)
- Herminiimonas arsenicoxydans: hisI (A4G9I5)
- Hydrogenovibrio crunogenus (strain DSM 25203 / XCL-2) (Thiomicrospira crunogena): hisI (Q31J60)
- Hyphomonas neptunium (strain ATCC 15444): hisI (Q0BWU4)
- Ignicoccus hospitalis (strain KIN4/I / DSM 18386 / JCM 14125): hisI (A8A9Z2)
- Jannaschia sp. (strain CCS1): hisI (Q28PE4)
- Janthinobacterium sp. (strain Marseille) (Minibacterium massiliensis): hisI (A6T375)
- Klebsiella pneumoniae: hisI (O24714)
- Kluyveromyces lactis (strain ATCC 8585 / CBS 2359 / DSM 70799 / NBRC 1267 / NRRL Y-1140 / WM37) (Yeast) (Candida sphaerica): HIS4 (O13471)
- Komagataella pastoris (Yeast) (Pichia pastoris): HIS4 (P45353)
- Lacticaseibacillus casei (strain BL23) (Lactobacillus casei): hisI (B3WED0)
- Lacticaseibacillus paracasei (strain ATCC 334 / BCRC 17002 / CCUG 31169 / CIP 107868 / KCTC 3260 / NRRL B-441) (Lactobacillus paracasei): hisI (Q039B6)
- Lactiplantibacillus plantarum (strain ATCC BAA-793 / NCIMB 8826 / WCFS1) (Lactobacillus plantarum): hisI (Q88UE4)
- Lactococcus lactis subsp. lactis (strain IL1403) (Streptococcus lactis): hisI (Q02130)
- Leifsonia xyli subsp. xyli (strain CTCB07): hisI (Q6AF72)
- Leptospira interrogans serogroup Icterohaemorrhagiae serovar Lai (strain 56601): hisI (Q8F8K4)
- Leptospira interrogans serogroup Icterohaemorrhagiae serovar copenhageni (strain Fiocruz L1-130): hisI (P62392)
- Leptothrix cholodnii (strain ATCC 51168 / LMG 8142 / SP-6) (Leptothrix discophora (strain SP-6)): hisI (B1XX97)
- Listeria innocua serovar 6a (strain ATCC BAA-680 / CLIP 11262): hisI (Q92E89)
- Listeria monocytogenes serotype 4a (strain HCC23): hisI (B8DA63)
- Listeria monocytogenes serotype 4b (strain CLIP80459): hisI (C1L0J1)
- Listeria monocytogenes serotype 4b (strain F2365): hisI (Q722Y8)
- Listeria monocytogenes serovar 1/2a (strain ATCC BAA-679 / EGD-e): hisI (Q8Y9G6)
- Listeria welshimeri serovar 6b (strain ATCC 35897 / DSM 20650 / CCUG 15529 / CIP 8149 / NCTC 11857 / SLCC 5334 / V8): hisI (A0AG14)
- Magnetococcus marinus (strain ATCC BAA-1437 / JCM 17883 / MC-1): hisI (A0LCF4)
- Marinobacter nauticus (strain ATCC 700491 / DSM 11845 / VT8) (Marinobacter aquaeolei): hisI (A1U670)
- Mesorhizobium japonicum (strain LMG 29417 / CECT 9101 / MAFF 303099) (Mesorhizobium loti (strain MAFF 303099)): hisI (Q98LQ5)
- Methanobrevibacter smithii (strain ATCC 35061 / DSM 861 / OCM 144 / PS): hisI (A5UMF9)
- Methanocaldococcus jannaschii (strain ATCC 43067 / DSM 2661 / JAL-1 / JCM 10045 / NBRC 100440) (Methanococcus jannaschii): hisI (Q58825)
- Methanocella arvoryzae (strain DSM 22066 / NBRC 105507 / MRE50): hisI (Q0W7V3)
- Methanococcoides burtonii (strain DSM 6242 / NBRC 107633 / OCM 468 / ACE-M): hisI (Q12V48)
- Methanococcus aeolicus (strain ATCC BAA-1280 / DSM 17508 / OCM 812 / Nankai-3): hisI (A6UT21)
- Methanococcus maripaludis (strain C5 / ATCC BAA-1333): hisI (A4FZQ7)
- Methanococcus maripaludis (strain C6 / ATCC BAA-1332): hisI (A9A817)
- Methanococcus maripaludis (strain C7 / ATCC BAA-1331): hisI (A6VIS0)
- Methanococcus maripaludis (strain DSM 14266 / JCM 13030 / NBRC 101832 / S2 / LL): hisI (P62391)
- Methanococcus vannielii: hisI (Q50837)
- Methanococcus vannielii (strain ATCC 35089 / DSM 1224 / JCM 13029 / OCM 148 / SB): hisI (A6URR6)
- Methanocorpusculum labreanum (strain ATCC 43576 / DSM 4855 / Z): hisI (A2STB6)
- Methanoculleus marisnigri (strain ATCC 35101 / DSM 1498 / JR1): hisI (A3CX32)
- Methanopyrus kandleri (strain AV19 / DSM 6324 / JCM 9639 / NBRC 100938): hisI (P58836)
- Methanoregula boonei (strain DSM 21154 / JCM 14090 / 6A8): hisI (A7I9M0)
- Methanosarcina acetivorans (strain ATCC 35395 / DSM 2834 / JCM 12185 / C2A): hisI (Q8TS96)
- Methanosarcina barkeri (strain Fusaro / DSM 804): hisI (Q465C4)
- Methanosarcina mazei (strain ATCC BAA-159 / DSM 3647 / Goe1 / Go1 / JCM 11833 / OCM 88) (Methanosarcina frisia): hisI (Q8PVE6)
- Methanosphaera stadtmanae (strain ATCC 43021 / DSM 3091 / JCM 11832 / MCB-3): hisI (Q2NGK6)
- Methanospirillum hungatei JF-1 (strain ATCC 27890 / DSM 864 / NBRC 100397 / JF-1): hisI (Q2FPA4)
- Methanothermobacter thermautotrophicus (strain ATCC 29096 / DSM 1053 / JCM 10044 / NBRC 100330 / Delta H) (Methanobacterium thermoautotrophicum): hisI (O26347)
- Methanothrix thermoacetophila (strain DSM 6194 / JCM 14653 / NBRC 101360 / PT) (Methanosaeta thermophila): hisI (A0B8B3)
- Methylibium petroleiphilum (strain ATCC BAA-1232 / LMG 22953 / PM1): hisI (A2SE10)
- Methylobacillus flagellatus (strain ATCC 51484 / DSM 6875 / VKM B-1610 / KT): hisI (Q1H4R1)
- Methylococcus capsulatus (strain ATCC 33009 / NCIMB 11132 / Bath): hisI (Q603K4)
- Micrococcus luteus (strain ATCC 4698 / DSM 20030 / JCM 1464 / CCM 169 / CCUG 5858 / IAM 1056 / NBRC 3333 / NCIMB 9278 / NCTC 2665 / VKM Ac-2230) (Micrococcus lysodeikticus): hisI (C5CBK2)
- Mycobacterium avium (strain 104): hisI (A0QHH5)
- Mycobacterium bovis (strain ATCC BAA-935 / AF2122/97): hisI (P0A5B4)
- Mycobacterium bovis (strain BCG / Pasteur 1173P2): hisI (A1KJ22)
- Mycobacterium bovis (strain BCG / Tokyo 172 / ATCC 35737 / TMC 1019): hisI (C1ANM8)
- Mycobacterium leprae (strain Br4923): hisI (B8ZRB5)
- Mycobacterium leprae (strain TN): hisI (Q9X7C3)
- Mycobacterium marinum (strain ATCC BAA-535 / M): hisI (B2HQA9)
- Mycobacterium sp. (strain JLS): hisI (A3Q124)
- Mycobacterium sp. (strain KMS): hisI (A1UHK1)
- Mycobacterium sp. (strain MCS): hisI (Q1B7H1)
- Mycobacterium tuberculosis (strain ATCC 25177 / H37Ra): hisI (A5U2W2)
- Mycobacterium tuberculosis (strain ATCC 25618 / H37Rv): hisI (P9WMM7)
- Mycobacterium tuberculosis (strain CDC 1551 / Oshkosh): hisI (P9WMM6)
- Mycobacterium ulcerans (strain Agy99): hisI (A0PP21)
- Mycolicibacterium gilvum (strain PYR-GCK) (Mycobacterium gilvum (strain PYR-GCK)): hisI (A4T9N1)
- Mycolicibacterium paratuberculosis (strain ATCC BAA-968 / K-10) (Mycobacterium paratuberculosis): hisI (P60543)
- Mycolicibacterium smegmatis (strain ATCC 700084 / mc(2)155) (Mycobacterium smegmatis): hisI (A0QX88)
- Mycolicibacterium vanbaalenii (strain DSM 7251 / JCM 13017 / BCRC 16820 / KCTC 9966 / NRRL B-24157 / PYR-1) (Mycobacterium vanbaalenii): hisI (A1T8W8)
- Natronomonas pharaonis (strain ATCC 35678 / DSM 2160 / CIP 103997 / JCM 8858 / NBRC 14720 / NCIMB 2260 / Gabara) (Halobacterium pharaonis): hisI (Q3IMJ0)
- Neisseria gonorrhoeae (strain ATCC 700825 / FA 1090): hisI (Q5FA24)
- Neisseria gonorrhoeae (strain NCCP11945): hisI (B4RJN2)
- Neisseria meningitidis serogroup A / serotype 4A (strain DSM 15465 / Z2491): hisI (Q9JVH6)
- Neisseria meningitidis serogroup B (strain ATCC BAA-335 / MC58): hisI (Q9K0H5)
- Neisseria meningitidis serogroup C / serotype 2a (strain ATCC 700532 / DSM 15464 / FAM18): hisI (A1KSN5)
- Neurospora crassa (strain ATCC 24698 / 74-OR23-1A / CBS 708.71 / DSM 1257 / FGSC 987): his-3 (P07685)
- Nitratidesulfovibrio vulgaris (strain ATCC 29579 / DSM 644 / CCUG 34227 / NCIMB 8303 / VKM B-1760 / Hildenborough) (Desulfovibrio vulgaris): hisI (P62386)
- Nitratidesulfovibrio vulgaris (strain DP4) (Desulfovibrio vulgaris): hisI (A1VHE5)
- Nitrobacter hamburgensis (strain DSM 10229 / NCIMB 13809 / X14): hisI (Q1QMS2)
- Nitrobacter winogradskyi (strain ATCC 25391 / DSM 10237 / CIP 104748 / NCIMB 11846 / Nb-255): hisI (Q3ST00)
- Nitrosococcus oceani (strain ATCC 19707 / BCRC 17464 / JCM 30415 / NCIMB 11848 / C-107): hisI (Q3J6Q0)
- Nitrosomonas europaea (strain ATCC 19718 / CIP 103999 / KCTC 2705 / NBRC 14298): hisI (Q82WM6)
- Nitrosomonas eutropha (strain DSM 101675 / C91 / Nm57): hisI (Q0AEU0)
- Nitrosopumilus maritimus (strain SCM1): hisI (A9A5W9)
- Nitrosospira multiformis (strain ATCC 25196 / NCIMB 11849 / C 71): hisI (Q2YAV1)
- Nocardia farcinica (strain IFM 10152): hisI (Q5YYP1)
- Nocardioides sp. (strain ATCC BAA-499 / JS614): hisI (A1SL49)
- Nostoc sp. (strain PCC 7120 / SAG 25.82 / UTEX 2576): hisI (Q8YS28)
- Oceanobacillus iheyensis (strain DSM 14371 / CIP 107618 / JCM 11309 / KCTC 3954 / HTE831): hisI (Q8CXM8)
- Oleidesulfovibrio alaskensis (strain ATCC BAA-1058 / DSM 17464 / G20) (Desulfovibrio alaskensis): hisI (Q30VD6)
- Paenarthrobacter aurescens (strain TC1): hisI (A1R5S3)
- Paracidovorax citrulli (strain AAC00-1) (Acidovorax citrulli): hisI (A1TL07)
- Paracoccus denitrificans (strain Pd 1222): hisI (A1B9F2)
- Paramagnetospirillum magneticum (strain ATCC 700264 / AMB-1) (Magnetospirillum magneticum): hisI (Q2W4W4)
- Parasynechococcus marenigrum (strain WH8102): hisI (Q7U635)
- Pasteurella multocida (strain Pm70): hisI (Q9CLL8)
- Pelobacter propionicus (strain DSM 2379 / NBRC 103807 / OttBd1): hisI (A1AT71)
- Pelodictyon phaeoclathratiforme (strain DSM 5477 / BU-1): hisI (B4SCX8)
- Pelotomaculum thermopropionicum (strain DSM 13744 / JCM 10971 / SI): hisI (A5CZ72)
- Photobacterium profundum (strain SS9): hisI (P62349)
- Photorhabdus laumondii subsp. laumondii (strain DSM 15139 / CIP 105565 / TT01) (Photorhabdus luminescens subsp. laumondii): hisI (Q7N6I6)
- Polaromonas naphthalenivorans (strain CJ2): hisI (A1VK43)
- Polaromonas sp. (strain JS666 / ATCC BAA-500): hisI (Q12FC6)
- Prochlorococcus marinus (strain MIT 9313): hisI (Q7TV28)
- Prochlorococcus marinus (strain SARG / CCMP1375 / SS120): hisI (Q7VD07)
- Prochlorococcus marinus subsp. pastoris (strain CCMP1986 / NIES-2087 / MED4): hisI (Q7TUC7)
- Prosthecochloris aestuarii (strain DSM 271 / SK 413): hisI (B4S4Y9)
- Pseudomonas aeruginosa (strain ATCC 15692 / DSM 22644 / CIP 104116 / JCM 14847 / LMG 12228 / 1C / PRS 101 / PAO1): hisI (Q9HUB7)
- Pseudomonas aeruginosa (strain LESB58): hisI (B7V3F9)
- Pseudomonas aeruginosa (strain UCBPP-PA14): hisI (Q02EV1)
- Pseudomonas entomophila (strain DSM 28517 / CCUG 61470 / CECT 7985 / L48): hisI (Q1I3S7)
- Pseudomonas fluorescens (strain ATCC BAA-477 / NRRL B-23932 / Pf-5): hisI1 (Q4KJL5), hisI2 (Q4K3E4)
- Pseudomonas fluorescens (strain Pf0-1): hisI (Q3KJC8)
- Pseudomonas paraeruginosa (strain DSM 24068 / PA7) (Pseudomonas aeruginosa (strain PA7)): hisI (A6VDI9)
- Pseudomonas putida (strain ATCC 47054 / DSM 6125 / CFBP 8728 / NCIMB 11950 / KT2440): hisI (Q88D15)
- Pseudomonas putida (strain ATCC 700007 / DSM 6899 / JCM 31910 / BCRC 17059 / LMG 24140 / F1): hisI (A5WA48)
- Pseudomonas putida (strain GB-1): hisI (B0KM39)
- Pseudomonas putida (strain W619): hisI (B1J2S5)
- Pseudomonas savastanoi pv. phaseolicola (strain 1448A / Race 6) (Pseudomonas syringae pv. phaseolicola (strain 1448A / Race 6)): hisI (Q48PJ7)
- Pseudomonas syringae pv. syringae (strain B728a): hisI (Q4ZZG6)
- Pseudomonas syringae pv. tomato (strain ATCC BAA-871 / DC3000): hisI (Q87UY9)
- Pyrobaculum aerophilum (strain ATCC 51768 / DSM 7523 / JCM 9630 / CIP 104966 / NBRC 100827 / IM2): hisI (Q8ZY39)
- Pyrobaculum calidifontis (strain DSM 21063 / JCM 11548 / VA1): hisI (A3MSF2)
- Pyrococcus furiosus (strain ATCC 43587 / DSM 3638 / JCM 8422 / Vc1): hisI (P58853)
- Ralstonia nicotianae (strain ATCC BAA-1114 / GMI1000) (Ralstonia solanacearum): hisI (Q8XV86)
- Ralstonia pickettii (strain 12J): hisI (B2UEE4)
- Renibacterium salmoninarum (strain ATCC 33209 / DSM 20767 / JCM 11484 / NBRC 15589 / NCIMB 2235): hisI (A9WR59)
- Rhizobium etli (strain ATCC 51251 / DSM 11541 / JCM 21823 / NBRC 15573 / CFN 42): hisI (Q2K853)
- Rhizobium etli (strain CIAT 652): hisI (B3PNV9)
- Rhizobium johnstonii (strain DSM 114642 / LMG 32736 / 3841) (Rhizobium leguminosarum bv. viciae): hisI (Q1MGA3)
- Rhizobium leguminosarum bv. trifolii (strain WSM2304): hisI (B5ZQK7)
- Rhizobium meliloti (strain 1021) (Ensifer meliloti) (Sinorhizobium meliloti): hisI (Q92QB5)
- Rhizobium rhizogenes (strain K84 / ATCC BAA-868) (Agrobacterium radiobacter): hisI (B9JFG9)
- Rhizorhabdus wittichii (strain DSM 6014 / CCUG 31198 / JCM 15750 / NBRC 105917 / EY 4224 / RW1) (Sphingomonas wittichii): hisI (A5V3S9)
- Rhodococcus erythropolis (strain PR4 / NBRC 100887): hisI (C1A0L2)
- Rhodococcus jostii (strain RHA1): hisI (Q0SHY8)
- Rhodococcus opacus (strain B4): hisI (C1ATY6)
- Rhodopirellula baltica (strain DSM 10527 / NCIMB 13988 / SH1): hisI (Q7UJC4)
- Rhodopseudomonas palustris (strain ATCC BAA-98 / CGA009): hisI (P60544)
- Rhodopseudomonas palustris (strain BisA53): hisI (Q07P45)
- Rhodopseudomonas palustris (strain BisB18): hisI (Q212N1)
- Rhodopseudomonas palustris (strain BisB5): hisI (Q134L8)
- Rhodopseudomonas palustris (strain HaA2): hisI (Q2IY19)
- Rhodopseudomonas palustris (strain TIE-1): hisI (B3QE24)
- Rhodospirillum centenum (strain ATCC 51521 / SW): hisI (B6IMI3)
- Rhodospirillum rubrum (strain ATCC 11170 / ATH 1.1.1 / DSM 467 / LMG 4362 / NCIMB 8255 / S1): hisI (Q2RTY3)
- Roseobacter denitrificans (strain ATCC 33942 / OCh 114) (Erythrobacter sp. (strain OCh 114)) (Roseobacter denitrificans): hisI (Q166D6)
- Ruegeria pomeroyi (strain ATCC 700808 / DSM 15171 / DSS-3) (Silicibacter pomeroyi): hisI (Q5LST2)
- Ruegeria sp. (strain TM1040) (Silicibacter sp.): hisI (Q1GGT9)
- Ruthia magnifica subsp. Calyptogena magnifica: hisI (A1AVW3)
- Saccharolobus solfataricus (strain ATCC 35092 / DSM 1617 / JCM 11322 / P2) (Sulfolobus solfataricus): hisI (O33778)
- Saccharomyces bayanus (Yeast) (Saccharomyces uvarum x Saccharomyces eubayanus): HIS4 (Q12670)
- Saccharomyces cerevisiae (strain ATCC 204508 / S288c) (Baker's yeast): HIS4 (P00815)
- Saccharophagus degradans (strain 2-40 / ATCC 43961 / DSM 17024): hisI (Q21FQ0)
- Saccharopolyspora erythraea (strain ATCC 11635 / DSM 40517 / JCM 4748 / NBRC 13426 / NCIMB 8594 / NRRL 2338): hisI (A4FLL5)
- Salinibacter ruber (strain DSM 13855 / M31): hisI (Q2S3T1)
- Salmonella typhi: hisI (Q8Z5J6)
- Salmonella typhimurium (strain LT2 / SGSC1412 / ATCC 700720): hisI (P10367)
- Schizosaccharomyces pombe (strain 972 / ATCC 24843) (Fission yeast): his7 (O59667)
- Shewanella oneidensis (strain ATCC 700550 / JCM 31522 / CIP 106686 / LMG 19005 / NCIMB 14063 / MR-1): hisI (Q8EFB6)
- Shigella flexneri: hisI (P37793)
- Shigella sonnei (strain Ss046): hisI (Q3Z0F9)
- Sinorhizobium fredii (strain NBRC 101917 / NGR234): hisI (C3MB44)
- Sinorhizobium medicae (strain WSM419) (Ensifer medicae): hisI (A6U8C1)
- Solibacter usitatus (strain Ellin6076): hisI (Q01ZT9)
- Sphingopyxis alaskensis (strain DSM 13593 / LMG 18877 / RB2256) (Sphingomonas alaskensis): hisI (Q1GSW9)
- Staphylococcus aureus (strain COL): hisI (Q5HCM5)
- Staphylococcus aureus (strain MRSA252): hisI (Q6GDD2)
- Staphylococcus aureus (strain MSSA476): hisI (Q6G603)
- Staphylococcus aureus (strain MW2): hisI (Q8NUI4)
- Staphylococcus aureus (strain Mu50 / ATCC 700699): hisI (P64355)
- Staphylococcus aureus (strain N315): hisI (P64356)
- Staphylococcus epidermidis (strain ATCC 12228 / FDA PCI 1200): hisI (Q8CQ91)
- Staphylococcus epidermidis (strain ATCC 35984 / DSM 28319 / BCRC 17069 / CCUG 31568 / BM 3577 / RP62A): hisI (Q5HKP3)
- Streptococcus gordonii (strain Challis / ATCC 35105 / BCRC 15272 / CH1 / DL1 / V288): hisI (A8AY23)
- Streptococcus mutans serotype c (strain ATCC 700610 / UA159): hisI (Q8DTR4)
- Streptococcus sanguinis (strain SK36): hisI (A3CNS9)
- Streptococcus thermophilus (strain ATCC BAA-491 / LMD-9): hisI (Q03K83)
- Streptomyces avermitilis (strain ATCC 31267 / DSM 46492 / JCM 5070 / NBRC 14893 / NCIMB 12804 / NRRL 8165 / MA-4680): hisI (Q82A89)
- Streptomyces coelicolor (strain ATCC BAA-471 / A3(2) / M145): hisI (Q9S2U1)
- Streptomyces griseus subsp. griseus (strain JCM 4626 / CBS 651.72 / NBRC 13350 / KCC S-0626 / ISP 5235): hisI (B1W0N3)
- Stutzerimonas stutzeri (strain A1501) (Pseudomonas stutzeri): hisI (A4VGE2)
- Sulfurisphaera tokodaii (strain DSM 16993 / JCM 10545 / NBRC 100140 / 7) (Sulfolobus tokodaii): hisI (Q970Y6)
- Synechocystis sp. (strain ATCC 27184 / PCC 6803 / Kazusa): hisI (P74755)
- Syntrophobacter fumaroxidans (strain DSM 10017 / MPOB): hisI (A0LQM0)
- Syntrophotalea carbinolica (strain DSM 2380 / NBRC 103641 / GraBd1) (Pelobacter carbinolicus): hisI (Q3A2Z2)
- Syntrophus aciditrophicus (strain SB): hisI (Q2LVG1)
- Thermoanaerobacter pseudethanolicus (strain ATCC 33223 / 39E) (Clostridium thermohydrosulfuricum): hisI (Q9RPQ3)
- Thermobifida fusca (strain YX): hisI (Q47QS0)
- Thermosynechococcus vestitus (strain NIES-2133 / IAM M-273 / BP-1): hisI (Q8DM88)
- Thermotoga maritima (strain ATCC 43589 / DSM 3109 / JCM 10099 / NBRC 100826 / MSB8): hisI (Q9X0C5)
- Thermus thermophilus (strain ATCC BAA-163 / DSM 7039 / HB27): hisI (P62350)
- Thioalkalivibrio sulfidiphilus (strain HL-EbGR7): hisI (B8GU33)
- Thiobacillus denitrificans (strain ATCC 25259 / T1): hisI (Q3SEU9)
- Trichlorobacter lovleyi (strain ATCC BAA-1151 / DSM 17278 / SZ) (Geobacter lovleyi): hisI (B3E6L7)
- Trichormus variabilis (strain ATCC 29413 / PCC 7937) (Anabaena variabilis): hisI (Q3M244)
- Verminephrobacter eiseniae (strain EF01-2): hisI (A1WFT0)
- Vesicomyosocius okutanii subsp. Calyptogena okutanii (strain HA): hisI (A5CXC7)
- Vibrio cholerae serotype O1 (strain ATCC 39315 / El Tor Inaba N16961): hisI (Q9KSW7)
- Vibrio parahaemolyticus serotype O3:K6 (strain RIMD 2210633): hisI (Q87QK5)
- Vibrio vulnificus (strain CMCP6): hisI (Q8D8Q6)
- Vibrio vulnificus (strain YJ016): hisI (Q7MLS0)
- Wolinella succinogenes (strain ATCC 29543 / DSM 1740 / CCUG 13145 / JCM 31913 / LMG 7466 / NCTC 11488 / FDC 602W) (Vibrio succinogenes): hisI (Q7MAQ8)
- Xanthomonas campestris pv. campestris (strain ATCC 33913 / DSM 3586 / NCPPB 528 / LMG 568 / P 25): hisI (Q8P9N8)
- Xanthomonas citri pv. citri (strain 306): hisI (Q8PLG5)
- Xylella fastidiosa (strain 9a5c): hisI (Q9PBD1)
- Xylella fastidiosa (strain Temecula1 / ATCC 700964): hisI (Q87C35)
- Yersinia pestis: hisI (Q8ZFY1)
- Zymomonas mobilis subsp. mobilis (strain ATCC 31821 / ZM4 / CP4): hisI (Q9X3W1)

This is EC 3.5.4.19, phosphoribosyl-AMP cyclohydrolase.
Class: Hydrolases (EC 3.-.-.-) > Acting on carbon-nitrogen bonds, other than peptide bonds (EC 3.5.-.-) > In cyclic amidines (EC 3.5.4.-)
Comments:
- The Neurospora crassa enzyme also catalyzes the reactions of EC 1.1.1.23 and EC 3.6.1.31.
